MNXR144571: D-phenylalanine:acceptor oxidoreductase (deaminating)

Reaction: AH2 + NH4(+) + 3-phenylpyruvate = D-phenylalanine + A + H2O
Not balanced or not checked.
Compounds:
- AH2 (MNXM1102421; seedM:cpd11610)
- NH4(+) (MNXM729302; chebi:28938), H4N, charge 1, SMILES [H][N+]([H])([H])[H]
- 3-phenylpyruvate (MNXM730221; chebi:18005), C9H7O3, charge -1, SMILES O=C([O-])C(=O)CC1=CC=CC=C1
- D-phenylalanine (MNXM2365; chebi:57981), C9H11NO2, charge 0, SMILES [NH3+][C@H](CC1=CC=CC=C1)C(=O)[O-]
- A (MNXM35; chebi:13193), H4*, charge 0, SMILES [H][*]([H])([H])[H]
- H2O (WATER; mnx:WATER), H2O, charge 0, SMILES [H]O[H]
EC numbers: 1.4.99.1 (Transferred entry: 1.4.99.6)

The same reaction in each source database:
- ModelSEED rxn05991 (D-phenylalanine:acceptor oxidoreductase (deaminating); D-phenylalanine:(acceptor) oxidoreductase (deaminating); R01374): H2O + D-Phenylalanine + A = NH3 + Phenylpyruvate + AH2
